SynGO synapse annotation of Kcnk2
GO-CAM causal activity model. Organism: Mus musculus.
Rationale: Figure 1: TREK-1 KO depolarizes membrane potential and increases input resistance of hippocampal pyramidal neurons. Figure 2: TREK-1 KO increases the excitability of CA1 pyramidal neurons. Figure 3: TREK-1 null alters dendritic sprouting and the number of spines Figure 4: TREK-1 KO increases excitatory and inhibitory synaptic transmission in CA1 pyramidal neurons. Figure 5: TREK-1 KO increases Functional Expression of Postsynaptic AMPA Receptors. Dnyanada 11/06/2021: The enhanced functional expression of postsynaptic AMPA receptors is inferred from AMPA-EPSC electrophysiological measurements. This paper does not further investigate this phenotype (eg via immunocytochemistry of surface AMPAR) and hence the general term "postsynaptic process..." was used.. Experimental description: TREK-1 gene (Kcnk2) knockout (TREK-1 KO) mice were generated on a mixed background of C57BL6J and SV129 strains. Prior to this study, this TREK-1 KO line has been backcrossed with C57BL6J for more than ten generations in our laboratory.

Annotated activities:
1. activity of Kcnk2 [PMID 31728930]
   part of: chemical synaptic transmission, postsynaptic (occurs in hippocampal formation) [PMID 31728930]

2. activity of Kcnk2 [PMID 31728930]
   part of: chemical synaptic transmission, postsynaptic (occurs in Schaffer collateral - CA1 synapse) [PMID 31728930]

Gene products: Kcnk2